MNXR167843: reaction in the MetaNetX namespace

Reaction: decanoate + H(+) + 2,3-didecanoyl-sn-glycerol = tridecanoylglycerol + H2O
Mass and charge balanced.
Compounds:
- decanoate (MNXM1043; chebi:27689), C10H19O2, charge -1, SMILES CCCCCCCCCC(=O)[O-]
- H(+) (MNXM1; mnx:PROTON), H, charge 1, SMILES [H+]
- 2,3-didecanoyl-sn-glycerol (MNXM31534; chebi:49181), C23H44O5, charge 0, SMILES CCCCCCCCCC(=O)OC[C@@H](CO)OC(=O)CCCCCCCCC
- tridecanoylglycerol (MNXM84088; chebi:77388), C33H62O6, charge 0, SMILES CCCCCCCCCC(=O)OCC(COC(=O)CCCCCCCCC)OC(=O)CCCCCCCCC
- H2O (WATER; mnx:WATER), H2O, charge 0, SMILES [H]O[H]

The same reaction in each source database:
- Rhea 40615: tridecanoylglycerol + H2O = 2,3-didecanoyl-sn-glycerol + decanoate + H(+)
